SEED subsystem: Nitrosative stress

Functional roles, each with the reactions it catalyses.

Nitric-oxide reductase (EC 1.7.99.7), quinol-dependent
  Quinol + 2 NO => H2O + Chinone + Nitrous oxide (rxn11932)

Class: Nitrogen Metabolism